MNXR137530: methylcitrate-dehydratase

Reaction: Methyl-isoaconitate (MNXM12252) + H2O (WATER) = Methyl-Citrate (MNXM92457)
Not balanced or not checked.
Compounds:
- Methyl-isoaconitate (MNXM12252; seedM:cpd16959)
- H2O (WATER; mnx:WATER), H2O, charge 0, SMILES [H]O[H]
- Methyl-Citrate (MNXM92457; seedM:cpd16960)

The same reaction in each source database:
- ModelSEED rxn13488 (methylcitrate-dehydratase; MCID): Methyl-Citrate = H2O + Methyl-isoaconitate
